sphingolipid biosynthesis (yeast)
GO-CAM causal activity model. Organism: Saccharomyces cerevisiae S288C.

Activities:
1. serine C-palmitoyltransferase activity, enabled by LCB1 [GO_REF:0000123]
   hydron + L-serine zwitterion + palmitoyl-CoA(4-) => carbon dioxide + coenzyme A(4-) + 3-dehydrosphinganinium(1+) [GO_REF:0000123]
   occurs in: cytosol [GO_REF:0000123]
   part of: sphingolipid biosynthetic process [GO_REF:0000123]
   provides input for step 3 (TSC10 3-dehydrosphinganine reductase activity) [GO_REF:0000123]

2. serine C-palmitoyltransferase activity, enabled by LCB2 [GO_REF:0000123]
   hydron + palmitoyl-CoA(4-) + L-serine zwitterion => 3-dehydrosphinganinium(1+) + carbon dioxide + coenzyme A(4-) [GO_REF:0000123]
   occurs in: cytosol [GO_REF:0000123]
   part of: sphingolipid biosynthetic process [GO_REF:0000123]
   provides input for step 3 (TSC10 3-dehydrosphinganine reductase activity) [GO_REF:0000123]

3. 3-dehydrosphinganine reductase activity, enabled by TSC10 [GO_REF:0000123]
   hydron + NADPH(4-) + 3-dehydrosphinganinium(1+) => sphinganine(1+) + NADP(3-) [GO_REF:0000123]
   occurs in: cytosol [GO_REF:0000123]
   part of: sphingolipid biosynthetic process [GO_REF:0000123]
   provides input for step 5 (LCB4 sphingosine kinase activity) [GO_REF:0000123]; step 4 (LCB5 sphingosine kinase activity) [GO_REF:0000123]

4. sphingosine kinase activity, enabled by LCB5 [GO_REF:0000123]
   sphinganine(1+) + ATP(4-) => sphinganine 1-phosphate(1-) + hydron + ADP(3-) [GO_REF:0000123]
   occurs in: cytosol [GO_REF:0000123]
   part of: sphingolipid biosynthetic process [GO_REF:0000123]
   provides input for step 8 (LCB3 dihydrosphingosine-1-phosphate phosphatase activity) [GO_REF:0000123]; step 7 (DPL1 sphinganine-1-phosphate aldolase activity) [GO_REF:0000123]; step 6 (YSR3 dihydrosphingosine-1-phosphate phosphatase activity) [GO_REF:0000123]

5. sphingosine kinase activity, enabled by LCB4 [GO_REF:0000123]
   ATP(4-) + sphinganine(1+) => hydron + ADP(3-) + sphinganine 1-phosphate(1-) [GO_REF:0000123]
   occurs in: cytosol [GO_REF:0000123]
   part of: sphingolipid biosynthetic process [GO_REF:0000123]
   provides input for step 8 (LCB3 dihydrosphingosine-1-phosphate phosphatase activity) [GO_REF:0000123]; step 7 (DPL1 sphinganine-1-phosphate aldolase activity) [GO_REF:0000123]; step 6 (YSR3 dihydrosphingosine-1-phosphate phosphatase activity) [GO_REF:0000123]

6. dihydrosphingosine-1-phosphate phosphatase activity, enabled by YSR3 [GO_REF:0000123]
   sphinganine 1-phosphate(1-) + water => sphinganine(1+) + hydrogenphosphate [GO_REF:0000123]
   occurs in: cytosol [GO_REF:0000123]
   part of: sphingolipid biosynthetic process [GO_REF:0000123]

7. sphinganine-1-phosphate aldolase activity, enabled by DPL1 [GO_REF:0000123]
   sphinganine 1-phosphate(1-) => hexadecanal + O-phosphonatoethanaminium(1-) [GO_REF:0000123]
   occurs in: cytosol [GO_REF:0000123]
   part of: sphingolipid biosynthetic process [GO_REF:0000123]

8. dihydrosphingosine-1-phosphate phosphatase activity, enabled by LCB3 [GO_REF:0000123]
   water + sphinganine 1-phosphate(1-) => hydrogenphosphate + sphinganine(1+) [GO_REF:0000123]
   occurs in: cytosol [GO_REF:0000123]
   part of: sphingolipid biosynthetic process [GO_REF:0000123]

9. sphingolipid C4-monooxygenase activity, enabled by SUR2 [GO_REF:0000123]
   hydron + dioxygen + sphinganine(1+) + ferrocytochrome b5 => water + phytosphingosine(1+) + ferricytochrome b5 [GO_REF:0000123]
   occurs in: cytosol [GO_REF:0000123]
   part of: sphingolipid biosynthetic process [GO_REF:0000123]
   provides input for step 14 (LCB4 sphingosine kinase activity) [GO_REF:0000123]; step 16 (LCB5 sphingosine kinase activity) [GO_REF:0000123]

10. sphingolipid C4-monooxygenase activity, enabled by SCS7 [GO_REF:0000123]
   hydron + dioxygen + N-acylphytosphingosine + ferrocytochrome b5 => water + N-acylphytosphingosine + ferricytochrome b5 [GO_REF:0000123]
   occurs in: cytosol [GO_REF:0000123]
   part of: sphingolipid biosynthetic process [GO_REF:0000123]
   provides input for step 13 (AUR1 inositol phosphoceramide synthase activity) [GO_REF:0000123]

11. mannosyltransferase activity, enabled by CPX-1739 [GO_REF:0000123]
   GDP-alpha-D-mannose(2-) + inositol phosphoceramide => hydron + mannosylinositol phosphorylceramide + GDP(3-) [GO_REF:0000123]
   occurs in: cytosol [GO_REF:0000123]
   part of: sphingolipid biosynthetic process [GO_REF:0000123]
   provides input for step 12 (IPT1 transferase activity, transferring phosphorus-containing groups) [GO_REF:0000123]

12. transferase activity, transferring phosphorus-containing groups, enabled by IPT1 [GO_REF:0000123]
   1-phosphatidyl-1D-myo-inositol + mannosylinositol phosphorylceramide => 1,2-diacyl-sn-glycerol + inositol phosphomannosylinositol phosphoceramide [GO_REF:0000123]
   occurs in: cytosol [GO_REF:0000123]
   part of: sphingolipid biosynthetic process [GO_REF:0000123]

13. inositol phosphoceramide synthase activity, enabled by AUR1 [GO_REF:0000123]
   1-phosphatidyl-1D-myo-inositol + N-acylphytosphingosine => 1,2-diacyl-sn-glycerol + inositol phosphoceramide [GO_REF:0000123]
   occurs in: cytosol [GO_REF:0000123]
   part of: sphingolipid biosynthetic process [GO_REF:0000123]
   provides input for step 11 (CPX-1739 mannosyltransferase activity) [GO_REF:0000123]

14. sphingosine kinase activity, enabled by LCB4 [GO_REF:0000123]
   ATP(4-) + phytosphingosine(1+) => hydron + ADP(3-) + phytosphingosine 1-phosphate(1-) [GO_REF:0000123]
   occurs in: cytosol [GO_REF:0000123]
   part of: sphingolipid biosynthetic process [GO_REF:0000123]
   provides input for step 15 (YDC1 N-acylsphingosine amidohydrolase activity) [GO_REF:0000123]; step 19 (LCB3 sphingosine-1-phosphate phosphatase activity) [GO_REF:0000123]; step 18 (YSR3 sphingosine-1-phosphate phosphatase activity) [GO_REF:0000123]; step 17 (YPC1 N-acylsphingosine amidohydrolase activity) [GO_REF:0000123]

15. N-acylsphingosine amidohydrolase activity, enabled by YDC1 [GO_REF:0000123]
   water + N-acylphytosphingosine => 2-hydroxy fatty acid + phytosphingosine(1+) [GO_REF:0000123]
   occurs in: cytosol [GO_REF:0000123]
   part of: sphingolipid biosynthetic process [GO_REF:0000123]
   provides input for step 20 (CPX-1706 sphingosine N-acyltransferase activity) [GO_REF:0000123]; step 14 (LCB4 sphingosine kinase activity); step 16 (LCB5 sphingosine kinase activity) [GO_REF:0000123]

16. sphingosine kinase activity, enabled by LCB5 [GO_REF:0000123]
   phytosphingosine(1+) + ATP(4-) => phytosphingosine 1-phosphate(1-) + hydron + ADP(3-) [GO_REF:0000123]
   occurs in: cytosol [GO_REF:0000123]
   part of: sphingolipid biosynthetic process [GO_REF:0000123]
   provides input for step 15 (YDC1 N-acylsphingosine amidohydrolase activity) [GO_REF:0000123]; step 19 (LCB3 sphingosine-1-phosphate phosphatase activity) [GO_REF:0000123]; step 18 (YSR3 sphingosine-1-phosphate phosphatase activity) [GO_REF:0000123]; step 17 (YPC1 N-acylsphingosine amidohydrolase activity) [GO_REF:0000123]

17. N-acylsphingosine amidohydrolase activity, enabled by YPC1 [GO_REF:0000123]
   N-acylphytosphingosine + water => phytosphingosine(1+) + 2-hydroxy fatty acid [GO_REF:0000123]
   occurs in: cytosol [GO_REF:0000123]
   part of: sphingolipid biosynthetic process [GO_REF:0000123]
   provides input for step 20 (CPX-1706 sphingosine N-acyltransferase activity) [GO_REF:0000123]; step 14 (LCB4 sphingosine kinase activity) [GO_REF:0000123]; step 16 (LCB5 sphingosine kinase activity) [GO_REF:0000123]

18. sphingosine-1-phosphate phosphatase activity, enabled by YSR3 [GO_REF:0000123]
   phytosphingosine 1-phosphate(1-) + water => phytosphingosine(1+) + hydrogenphosphate [GO_REF:0000123]
   occurs in: cytosol [GO_REF:0000123]
   part of: sphingolipid biosynthetic process [GO_REF:0000123]
   provides input for step 20 (CPX-1706 sphingosine N-acyltransferase activity) [GO_REF:0000123]

19. sphingosine-1-phosphate phosphatase activity, enabled by LCB3 [GO_REF:0000123]
   water + phytosphingosine 1-phosphate(1-) => hydrogenphosphate + phytosphingosine(1+) [GO_REF:0000123]
   occurs in: cytosol [GO_REF:0000123]
   part of: sphingolipid biosynthetic process [GO_REF:0000123]
   provides input for step 20 (CPX-1706 sphingosine N-acyltransferase activity) [GO_REF:0000123]

20. sphingosine N-acyltransferase activity, enabled by CPX-1706 [GO_REF:0000123]
   very long-chain fatty acyl-CoA + phytosphingosine(1+) => hydron + N-acylphytosphingosine + coenzyme A(4-) [GO_REF:0000123]
   occurs in: cytosol [GO_REF:0000123]
   part of: sphingolipid biosynthetic process [GO_REF:0000123]
   provides input for step 10 (SCS7 sphingolipid C4-monooxygenase activity) [GO_REF:0000123]

Gene products: AUR1, CPX-1706, CPX-1739, DPL1, IPT1, LCB1, LCB2, LCB3, LCB4, LCB5, SCS7, SUR2, TSC10, YDC1, YPC1, YSR3